Text mining of the figure suggests these Homo sapiens genes: SMO, GSK3B, APC, GLI1, GLI2, GLI3, HES1

Caption: Notch, Wnt, and Hedgehog (Hh) are stem cell self-renewal pathways that are often deregulated and aberrantly activated in lung cancer, thus representing key therapeutic targets. The hedgehog pathway signals through Hh ligands binding to the Patched (PTCH) receptor and inhibiting its repression of Smoothened (SMO), allowing SMO activation which results in nuclear translocation of GLI transcription factors. Wnt signaling functions through Wnt ligands binding to the Frizzled (FZD) receptor and signaling through disheveled (DSH) leading to the stabilization of β-catenin. In the absence of Hh or Wnt ligands, GSK3 phosphorylates GLI1/2 and β-catenin, respectively, resulting in ubiquitination and degradation. Notch signaling functions through Notch ligands (DLL and JAG) binding to the Notch receptor which results in the cleavage of Notch intracellular binding domain (NICD) by γ-secretase enabling it to translocate to the nucleus, bind to CLS transcription factors and activate transcription. Some components of the pathways were omitted (dashed lines) for simplicity. Adapted from,.
Paper: Molecular Biology of Lung Cancer: Clinical Implications. Jill E. Larsen, et al. Clin Chest Med. ;32(4):703-740. PMC3367865, Figure 6
Pathway figure: Molecular Biology of Lung Cancer: Clinical Implications
